Reactions and enzymes of one metabolic pathway
1. keto-D-fructose 6-phosphate + L-glutamate = 2-amino-2-deoxy-mannitol-6-phosphate + 2-oxoglutarate
   enzyme:  (EC 2.6.1)
   note: natural substrates
   ids: MetaCyc RXN-15662
2. 2-amino-2-deoxy-mannitol-6-phosphate + H2O = 2-amino-2-deoxy-D-mannitol + phosphate
   enzyme:  (EC 3.1.3)
   note: natural substrates
   ids: MetaCyc RXN-15663
3. 2-amino-2-deoxy-D-mannitol + NAD+ = (2R,3R,4S,5S)1,3,4,5-tetrahydroxy-6-oxohexan-2-aminium + NADH + H+
   enzyme:  (EC 1.1.1)
   note: natural substrates
   ids: MetaCyc RXN-15664
4. (2R,3R,4S,5S)1,3,4,5-tetrahydroxy-6-oxohexan-2-aminium = mannojirimycin
   enzyme: no enzyme assigned
   note: natural substrates
   ids: MetaCyc RXN-15665
Gene names in square brackets are Swiss-Prot proteins with that EC number.

Pathway: mannojirimycin biosynthesis (MetaCyc pathway; reactions matched in BKMS-react)